Proposed model of lacritin mitogenic signaling pathway lacritin signaling suggested by data outlined in the text
Restricted epithelial proliferation by lacritin via PKCα-dependent NFAT and mTOR pathways. Jiahu Wang, et al. J Cell Biol. 2006 Aug 28;174(5):689-700. PMC1761701, F10

Proposed model of lacritin mitogenic signaling pathway lacritin signaling suggested by data outlined in the text. Involvement of HPSE (“Hep'ase”) to unblock a lacritin-binding site on SDC1 is from . “?” indicates putative GPCR or ion channel. Dashed lines and items in italics are presumed. PKCα's role upstream of calcineurin (Calcin) is not shown for simplicity.

Candidate Homo sapiens genes, from OCR of the figure and alias matching: SDC1, LACRT, LPA, MTOR, STIM1
